putative glycerol kinase 5
KEGG ortholog K19583
Symbol: GK5
EC: 2.7.1.30

Functional classification:
  KEGG Orthology (KO) > Not Included in Pathway or Brite > Unclassified: metabolism > Enzymes with EC numbers
  Enzymes > 2. Transferases > 2.7  Transferring phosphorus-containing groups > 2.7.1  Phosphotransferases with an alcohol group as acceptor > 2.7.1.30  glycerol kinase

Genes in model organisms:
  Homo sapiens (human): GK5
  Mus musculus (house mouse): Gk5
  Drosophila melanogaster (fruit fly): CG1271
  Caenorhabditis elegans (nematode): C55B6.1
  Rattus norvegicus (rat): Gk5
  Danio rerio (zebrafish): gk5

Cross-references:
  GO: 0004370
